Pathway figure: Systems biology of the modified branched Entner-Doudoroff pathway in Sulfolobus solfataricus
Paper: Systems biology of the modified branched Entner-Doudoroff pathway in Sulfolobus solfataricus. Ana Sofia Figueiredo, et al. PLoS One. 2017;12(7):e0180331. PMC5503249, F1

Caption: This pathway catabolizes D-glucose (Glc) to pyruvate (Pyr) and has two distinct branches: the semi-phosphorylative (spED) in blue and the non-phosphorylative (npED) in green. Both branches incorporate regulatory mechanisms (red lines). Black lines represent the common branches of the network and gray lines represent ADP/ATP phosphorylation/dephosphorylation and NADP/NADPH redox-reactions.
